46,XX DSD: Developmental, Clinical and Genetic Aspects
46,XX DSD: Developmental, Clinical and Genetic Aspects. Camelia Alkhzouz, et al. Diagnostics (Basel). 2021 Aug;11(8):1379. PMC8392837, F1

Adrenal and gonadal steroidogenic pathway. Blue area—common pathways for adrenals and gonads, cream area—observed only in the adrenal gland, orange area—observed only in the gonads, red zone—alternative pathway «backdoor pathway»; * under normal conditions 17hydroxyprogesterone is not a preferred substrate of 17αhydroxylase; ** different types of 17βHSD depending on the tissue in which it is expressed, testicle—17βHSD3, adrenal cortex—17βHSD5; abbreviation: StAR—steroidogenic acute regulatory protein; CYP11A1—cholesterol side-chain cleavage enzyme; HSD3B2—3βhydroxysteroid dehydrogenase 2; CYP17A1—17hydroxylase/17,20lyase; CYP21A2—21αhydroxylase; POR—cytochromeP450 oxydoreductase; B5—b5 cytochrome; ADR—adrenodoxin reductase; adrenodoxin—Adx; HSD17B—17βhydroxysteroid dehydrogenase; CYP11B2—aldosterone synthase; CYP11B1—11β-hydroxylase; CYP19A1—aromatase; SRD5A1—5αreductase 1; SRD5A2—5α reductase 2 [,,].

Candidate Homo sapiens genes, from OCR of the figure and alias matching: STAR, CYP11A1, HSD3B2, CYP21A2, POR, CYP11B2, CYP17A1, CYP11B1, CYP19A1
